MNXR195461: 4-hydroxy-2-oxopentanoate pyruvate-lyase (acetaldehyde-forming)

Reaction: (S)-4-hydroxy-2-oxopentanoate = pyruvate + acetaldehyde
Mass and charge balanced.
Compounds:
- (S)-4-hydroxy-2-oxopentanoate (MNXM1364820; chebi:73143), C5H7O4, charge -1, SMILES C[C@H](O)CC(=O)C(=O)[O-]
- pyruvate (MNXM23; chebi:15361), C3H3O3, charge -1, SMILES CC(=O)C(=O)[O-]
- acetaldehyde (MNXM75; chebi:15343), C2H4O, charge 0, SMILES CC=O
EC numbers: 4.1.3.39 (4-hydroxy-2-oxovalerate aldolase)

The same reaction in each source database:
- MetaCyc MHPELY-RXN: (S)-4-hydroxy-2-oxopentanoate <=> acetaldehyde + pyruvate
- Rhea 22624: (S)-4-hydroxy-2-oxopentanoate = acetaldehyde + pyruvate
- ModelSEED rxn00540 (4-hydroxy-2-oxopentanoate pyruvate-lyase (acetaldehyde-forming); 4-hydroxy-2-ketovalerate aldolase; 4-hydroxy-2-oxopentanoate aldolase; 4-hydroxy-2-oxopentanoate aldolase(m-xylene); 4-hydroxy-2-oxopentanoate pyruvate-lyase; 4-hydroxy-2-oxovalerate aldolase; 4-hydroxy-2-oxovalerate pyruvate-lyase; DmpG; HOA; R00750): Pyruvate + Acetaldehyde = 4-Hydroxy-2-oxovalerate
